Transport systems of one family in the Transporter Classification Database (Putative transport proteins).

Putative porin of 368 aas
Example: PP or Thermotoga maritima [Thermotogae]
Substrates: molecule
Protein: Q9X0K2 - Uncharacterized protein - Thermotoga maritima (strain ATCC 43589 / MSB8 / DSM 3109 / JCM 10099) - 2 TMS

Putative porin of 390 aas
Example: PP of Thermotoga thermarum [Thermotogae]
Substrates: molecule
Protein: F7YX05 - Putative uncharacterized protein - Thermotoga thermarum DSM 5069 - 1 TMS

Putative porin of 395 aas
Example: PP of Thermotoga lettingae [Thermotogae]
Substrates: molecule
Protein: A8F8F2 - Uncharacterized protein - Thermotoga lettingae (strain ATCC BAA-301 / DSM 14385 / TMO) - 1 TMS

The entry described above is The Putative Beta Barrel Porin-6 (BBP6) Family (TC 9.B.161).